Compound: Castanospermine
KEGG compound C02256

[Properties]
Formula: C8H15NO4
Exact mass: 189.1001
Mol weight: 189.21

[Classification]
Phytochemical compounds > Alkaloids > Alkaloids derived from lysine > Indolizidine alkaloids

[Cross-references]
CAS: 79831-76-8
PubChem: 5318
ChEBI: 27860
KNApSAcK: C00002028
PDB-CCD: CTS[PDBj]
NIKKAJI: J52.984B
